Disease: Emanuel syndrome
KEGG disease H01790
Also called: Supernumerary derivative 22 syndrome
Category: Chromosomal abnormality

Emanuel syndrome (ES) is a rare anomaly characterized by a distinctive phenotype, consisting of characteristic facial dysmorphism, microcephaly, severe mental retardation, developmental delay, renal anomalies, congenital cardiac defects, and genital anomalies in boys. Patients have a supernumerary derivative chromosome caused by a parental balanced translocation between chromosomes 11 and 22.

## Classification
* Human diseases in ICD-11 classification > 20 Developmental anomalies > Chromosomal anomalies, excluding gene mutations > LD41  Duplications of the autosomes

## Comment
* In more than 99% of cases, one of the parents of a proband with Emanuel syndrome is a balanced carrier of a t(11;22)(q23;q11.2) and is phenotypically normal.

## Cross-references
* ICD-11: LD41.Q
* MeSH: C535733
* OMIM: 609029

## References
* Emanuel BS et al. Emanuel Syndrome GeneReviews (1993)
* Choudhary MG et al. Derivative 11;22 (emanuel) syndrome: a case report and a review. Case Rep Pediatr 2013:237935 (2013) doi:10.1155/2013/237935
* Carter MT et al. Phenotypic delineation of Emanuel syndrome (supernumerary derivative 22 syndrome): Clinical features of 63 individuals. Am J Med Genet A 149A:1712-21 (2009) doi:10.1002/ajmg.a.32957
